Organism: Mus musculus
Source: CORUM 5.0

Subunits:
Mtor
Ppargc1a
Yy1

Complex: Mtor-Yy1-Ppargc1a complex